Text mining of the figure suggests these Homo sapiens genes: MYD88, PYCARD, NLRP3, IL18, TPPP3

Caption: A schematic model illustrating the underlying mechanism of the alleviated effect of melatonin on radiation-induced lung injury through the miR-30e/NLRP3 signaling pathway. TLRs and DAMPs activated by radiation further promoted the ROS generation and, secondly, the transcription of NLRP3. Moreover, miR-30e was downregulated in the macrophages of an irradiated cell model but its target gene NLRP3 was upregulated, thus leading to the enhanced assembly of the NLRP3 inflammasome, then the cleavage of pro-caspase-1 and pro-IL-1β. Green lines: facilitation. Red lines: inhibition.
Paper: Melatonin Alleviates Radiation-Induced Lung Injury via Regulation of miR-30e/NLRP3 Axis. Xu Wu, et al. Oxid Med Cell Longev. 2019;2019:4087298. PMC6348879, Figure 6
Pathway figure: A schematic model illustrating the underlying mechanism of the alleviated effect of melatonin on radiation-induced lung injury through the miR-30e/NLRP3 signaling pathway
